RHEA:83219: 3-oxo-(6Z)-octadecenoyl-CoA + CoA = (4Z)-hexadecenoyl-CoA + acetyl-CoA

Left side:
- 3-oxo-(6Z)-octadecenoyl-CoA [(6Z)-3-oxo-octadec-6-enoyl-CoA(4−)]: CHEBI:232774; formula C39H62N7O18P3S, charge -4; SMILES CCCCCCCCCCC/C=C\CCC(=O)CC(=O)SCCNC(=O)CCNC(=O)[C@H](O)C(C)(C)COP(=O)([O-])OP(=O)([O-])OC[C@H]1O[C@@H](n2cnc3c(N)ncnc32)[C@H](O)[C@@H]1OP(=O)([O-])[O-]
- CoA [coenzyme A(4−)]: CHEBI:57287; formula C21H32N7O16P3S, charge -4; SMILES CC(C)(COP(=O)([O-])OP(=O)([O-])OC[C@H]1O[C@@H](n2cnc3c(N)ncnc32)[C@H](O)[C@@H]1OP(=O)([O-])[O-])[C@@H](O)C(=O)NCCC(=O)NCCS
Right side:
- (4Z)-hexadecenoyl-CoA [(4Z)-hexadec-4-enoyl-CoA(4−)]: CHEBI:232775; formula C37H60N7O17P3S, charge -4; SMILES CCCCCCCCCCC/C=C\CCC(=O)SCCNC(=O)CCNC(=O)[C@H](O)C(C)(C)COP(=O)([O-])OP(=O)([O-])OC[C@H]1O[C@@H](n2cnc3c(N)ncnc32)[C@H](O)[C@@H]1OP(=O)([O-])[O-]
- acetyl-CoA [acetyl-CoA(4−)]: CHEBI:57288; formula C23H34N7O17P3S, charge -4; SMILES CC(=O)SCCNC(=O)CCNC(=O)[C@H](O)C(C)(C)COP(=O)([O-])OP(=O)([O-])OC[C@H]1O[C@@H](n2cnc3c(N)ncnc32)[C@H](O)[C@@H]1OP(=O)([O-])[O-]
Reaction SMILES (left to right): CCCCCCCCCCC/C=C\CCC(=O)CC(=O)SCCNC(=O)CCNC(=O)[C@H](O)C(C)(C)COP(=O)([O-])OP(=O)([O-])OC[C@H]1O[C@@H](N2C=NC3=C2N=CN=C3N)[C@H](O)[C@@H]1OP(=O)([O-])[O-].CC(C)(COP(=O)([O-])OP(=O)([O-])OC[C@H]1O[C@@H](N2C=NC3=C2N=CN=C3N)[C@H](O)[C@@H]1OP(=O)([O-])[O-])[C@@H](O)C(=O)NCCC(=O)NCCS>>CCCCCCCCCCC/C=C\CCC(=O)SCCNC(=O)CCNC(=O)[C@H](O)C(C)(C)COP(=O)([O-])OP(=O)([O-])OC[C@H]1O[C@@H](N2C=NC3=C2N=CN=C3N)[C@H](O)[C@@H]1OP(=O)([O-])[O-].CC(=O)SCCNC(=O)CCNC(=O)[C@H](O)C(C)(C)COP(=O)([O-])OP(=O)([O-])OC[C@H]1O[C@@H](N2C=NC3=C2N=CN=C3N)[C@H](O)[C@@H]1OP(=O)([O-])[O-]
Status: preliminary, chemically balanced.
Gene Ontology function: GO:0003988 acetyl-CoA C-acyltransferase activity
Comment: Inferred from experimental evidence in parent RHEA:78899.
Specific form of: a long-chain fatty acyl-CoA + acetyl-CoA = a long-chain 3-oxo-fatty acyl-CoA + CoA (RHEA:78899)

Enzymes curated in Swiss-Prot (6 proteins, 6 organisms):
- Bos taurus (Bovine): HADHB, Trifunctional enzyme subunit beta, mitochondrial (O46629; physiological direction left-to-right; by similarity)
- Homo sapiens (Human): HADHB, Trifunctional enzyme subunit beta, mitochondrial (P55084; physiological direction left-to-right; curator inference; PMID:1550553, PMID:38372965)
- Macaca fascicularis (Crab-eating macaque) (Cynomolgus monkey): HADHB, Trifunctional enzyme subunit beta, mitochondrial (Q8HXX4; physiological direction left-to-right; by similarity)
- Mus musculus (Mouse): Hadhb, Trifunctional enzyme subunit beta, mitochondrial (Q99JY0; physiological direction left-to-right; by similarity)
- Pan troglodytes (Chimpanzee): HADHB, Trifunctional enzyme subunit beta, mitochondrial (Q5R1W7; physiological direction left-to-right; by similarity)
- Rattus norvegicus (Rat): Hadhb, Trifunctional enzyme subunit beta, mitochondrial (Q60587; physiological direction left-to-right; by similarity)

Literature: PMID:26474213
